MNXR130723: glucuronosyltransferase

Reaction: UDP (MNXM1102128) + Sitafloxacin beta-D-glucuronide (MNXM169115) = UDP-alpha-D-glucuronate (MNXM1104890) + DU-6859 (MNXM726246)
Not balanced or not checked.
Compounds:
- UDP (MNXM1102128; chebi:58223), C9H11N2O12P2, charge -3, SMILES O=C1C=CN([C@@H]2O[C@H](COP(=O)([O-])OP(=O)([O-])[O-])[C@@H](O)[C@H]2O)C(=O)N1
- Sitafloxacin beta-D-glucuronide (MNXM169115; sabiorkM:26857)
- UDP-alpha-D-glucuronate (MNXM1104890; chebi:58052), C15H19N2O18P2, charge -3, SMILES O=C1C=CN([C@@H]2O[C@H](COP(=O)([O-])OP(=O)([O-])O[C@H]3O[C@H](C(=O)[O-])[C@@H](O)[C@H](O)[C@H]3O)[C@@H](O)[C@H]2O)C(=O)N1
- DU-6859 (MNXM726246; sabiorkM:13320), C19H18ClF2N3O3, charge 0, SMILES N[C@@H]1CN(C2=C(F)C=C3C(=O)C(C(=O)O)=CN([C@H]4C[C@@H]4F)C3=C2Cl)CC12CC2
EC numbers: 2.4.1.17 (glucuronosyltransferase)

The same reaction in each source database:
- SABIO-RK 11709: UDPglucuronate + DU-6859 = UDP + Sitafloxacin beta-D-glucuronide
